Putative hexokinase HKDC1 (gene HKDC1, UniProt Q2TB90, HMDBP11783, locus 10q22.1); also called Hexokinase domain-containing protein 1

Organism: Homo sapiens
EC: 2.7.1.1

Reactions
reaction R00299 (experimental data)
reaction R00867 (experimental data)
reaction R01326 (experimental data)
reaction R01600 (experimental data)
reaction R01786 (experimental data)
reaction R01961 (experimental data)
reaction R03920 (experimental data)

Associated metabolites
Adenosine triphosphate; D-Galactose; ADP; Glucose 6-phosphate; D-Glucose; D-Fructose; Beta-D-Fructose 6-phosphate; D-Mannose; Mannose 6-phosphate; beta-D-Glucose 6-phosphate; alpha-D-Glucose; Glucosamine; Glucosamine 6-phosphate

Pathways
Amino sugar and nucleotide sugar metabolism (map00520); Butirosin and neomycin biosynthesis (map00524); Carbohydrate digestion and absorption (map04973); Fructose and mannose metabolism (map00051); Galactose metabolism (map00052); Glycolysis / Gluconeogenesis (map00010); hexose metabolism; HIF-1 signaling pathway (map04066); Insulin signaling pathway (map04910); Starch and sucrose metabolism (map00500); Type II diabetes mellitus (map04930)

Gene Ontology
Biological process: cellular glucose homeostasis; glycolysis
Cellular component: nucleus; mitochondrion; cytosol
Molecular function: mannokinase activity; glucokinase activity; fructokinase activity; ATP binding